Thiram
Phasianidae, Comparative Toxicogenomics Database, MeSH D013893

Interactions in context:
- [Thiram co-treated with Tetradecanoylphorbol Acetate] results in increased activity of MMP9 protein (PMID 17332158)
- [Thiram co-treated with Tretinoin] results in increased activity of MMP9 protein (PMID 17332158)
